Organism: Streptococcus pyogenes serotype M3 (strain SSI-1)

Sub-pathway: D-glyceraldehyde 3-phosphate and glycerone phosphate from D-glucose
Step 2 of 4: Glucose-6-phosphate isomerase, gene pgi (SPs0162), UniProt P0DB25, EC 5.3.1.9
  alpha-D-glucose 6-phosphate = beta-D-fructose 6-phosphate [RHEA:11816]
  Location: Cytoplasm
  Function: Catalyzes the reversible isomerization of glucose-6-phosphate to fructose-6-phosphate.
  Evidence for the pathway: by sequence model
Step 3 of 4: ATP-dependent 6-phosphofructokinase, gene pfkA (SPs1112), UniProt P0DD03, EC 2.7.1.11
  beta-D-fructose 6-phosphate + ATP = beta-D-fructose 1,6-bisphosphate + ADP + H(+) [RHEA:16109]
  Cofactors: Mg(2+)
  Regulation: Allosterically activated by ADP and other diphosphonucleosides, and allosterically inhibited by phosphoenolpyruvate.
  Location: Cytoplasm
  Evidence for the pathway: by sequence model
Step 4 of 4: Fructose-bisphosphate aldolase, gene fba (SPs0237), UniProt P0CZ59, EC 4.1.2.13
  beta-D-fructose 1,6-bisphosphate = D-glyceraldehyde 3-phosphate + dihydroxyacetone phosphate [RHEA:14729]
  Cofactors: Zn(2+)
  Function: Catalyzes the aldol condensation of dihydroxyacetone phosphate (DHAP or glycerone-phosphate) with glyceraldehyde 3-phosphate (G3P) to form fructose 1,6-bisphosphate (FBP) in gluconeogenesis and the reverse reaction in glycolysis.

Sub-pathway: D-glyceraldehyde 3-phosphate from glycerone phosphate
Step 1 of 1: Triosephosphate isomerase, gene tpiA (SPs1422), UniProt P0DG11, EC 5.3.1.1
  D-glyceraldehyde 3-phosphate = dihydroxyacetone phosphate [RHEA:18585]
  Location: Cytoplasm
  Function: Involved in the gluconeogenesis. Catalyzes stereospecifically the conversion of dihydroxyacetone phosphate (DHAP) to D-glyceraldehyde-3-phosphate (G3P).
  Evidence for the pathway: by sequence model

Sub-pathway: pyruvate from D-glyceraldehyde 3-phosphate
Step 1 of 5: Glyceraldehyde-3-phosphate dehydrogenase, gene gap (SPs0207), UniProt P0DB19, EC 1.2.1.12
  D-glyceraldehyde 3-phosphate + phosphate + NAD(+) = (2R)-3-phospho-glyceroyl phosphate + NADH + H(+) [RHEA:10300]
  Location: Cytoplasm
  Function: Catalyzes the oxidative phosphorylation of glyceraldehyde 3-phosphate (G3P) to 1,3-bisphosphoglycerate (BPG) using the cofactor NAD. The first reaction step involves the formation of a hemiacetal intermediate between G3P and a cysteine residue, and this hemiacetal intermediate is then oxidized to a thioester, with concomitant reduction of NAD to NADH. The reduced NADH is then exchanged with the second NAD, and the thioester is attacked by a nucleophilic inorganic phosphate to produce BPG. Also binds human plasminogen.
  Evidence for the pathway: curator inference
Step 2 of 5: Phosphoglycerate kinase, gene pgk (SPs0243), UniProt P0DD05, EC 2.7.2.3
  (2R)-3-phosphoglycerate + ATP = (2R)-3-phospho-glyceroyl phosphate + ADP [RHEA:14801]
  Location: Cytoplasm
  Evidence for the pathway: by sequence model
Step 3 of 5: 2,3-bisphosphoglycerate-dependent phosphoglycerate mutase, gene gpmA (SPs0775), UniProt P0DD07, EC 5.4.2.11
  (2R)-2-phosphoglycerate = (2R)-3-phosphoglycerate [RHEA:15901]
  Evidence for the pathway: by sequence model
Step 4 of 5: Enolase, gene eno (SPs1375), UniProt P0DA95, EC 4.2.1.11
  (2R)-2-phosphoglycerate = phosphoenolpyruvate + H2O [RHEA:10164]
  Cofactors: Mg(2+)
  Location: Cytoplasm. Secreted. Cell surface
  Evidence for the pathway: by sequence model

Pathway: glycolysis (carbohydrate degradation) in Streptococcus pyogenes serotype M3 (strain SSI-1).
